MNXR160264: Phosphatidate phosphatase(18:2(9Z,12Z)/18:3(6Z,9Z,12Z))

Reaction: 1,2-Diacyl-sn-glycerol(18:2(9Z,12Z)/18:3(6Z,9Z,12Z)) (MNXM1091557) + phosphate (MNXM9) = 1-9,12-octadecadienoyl-2-6,9,12-octadecatrienoyl-sn-glycerol-3-phosphate (MNXM1093567) + H2O (WATER)
Not balanced or not checked.
Compounds:
- 1,2-Diacyl-sn-glycerol(18:2(9Z,12Z)/18:3(6Z,9Z,12Z)) (MNXM1091557; biggM:12dgr182n6183n6)
- phosphate (MNXM9; chebi:43474), HO4P, charge -2, SMILES [H]OP(=O)([O-])[O-]
- 1-9,12-octadecadienoyl-2-6,9,12-octadecatrienoyl-sn-glycerol-3-phosphate (MNXM1093567; biggM:pa182n6183n6)
- H2O (WATER; mnx:WATER), H2O, charge 0, SMILES [H]O[H]

The same reaction in each source database:
- BiGG PAPA_LNA_GLNA_c (Phosphatidate phosphatase(18:2(9Z,12Z)/18:3(6Z,9Z,12Z))): Phosphate + 1,2-Diacyl-sn-glycerol(18:2(9Z,12Z)/18:3(6Z,9Z,12Z)) = H2O H2O + 1-9,12-octadecadienoyl-2-6,9,12-octadecatrienoyl-sn-glycerol-3-phosphate
